Protoheme biosynthesis in Paraburkholderia phytofirmans (strain DSM 17436 / LMG 22146 / PsJN) (Burkholderia phytofirmans)

Class: Porphyrin-containing compound metabolism

Sub-pathway: protoheme from protoporphyrin-IX
Step 1 of 1: Ferrochelatase, gene hemH (Bphyt_0733), UniProt B2SXB8, EC 4.98.1.1
  heme b + 2 H(+) = protoporphyrin IX + Fe(2+) [RHEA:22584]
  Location: Cytoplasm
  Evidence for the pathway: by sequence model
